2 reactions in ModelSEED biochemistry, ordered through shared intermediates.

1. ATP + CMP <=> ADP + CDP
  ATP:CMP phosphotransferase, rxn00364; EC 2.7.4.14, 2.7.4.25; dG'0 -0.0 +/- 0.0 kcal/mol (openTECR)
2. ATP + CDP <=> ADP + CTP
  ATP:CDP phosphotransferase, rxn00409; EC 2.7.4.6; dG'0 -0.3 +/- 1.5 kcal/mol (dGPredictor)

Name of this MetaCyc pathway: CMP phosphorylation
Classes: Pyrimidine Nucleotide Salvage; Pyrimidine Nucleotide Biosynthesis; Nucleoside and Nucleotide Biosynthesis
Contained in: superpathway of pyrimidine ribonucleosides salvage